oleanolic acid 3-acetate
Homo sapiens, Comparative Toxicogenomics Database, MeSH C052658

Interactions in context:
- oleanolic acid 3-acetate inhibits the reaction [[TNF protein co-treated with IFNG protein] results in increased expression of CCL17 mRNA] (PMID 23499868)
- oleanolic acid 3-acetate inhibits the reaction [[TNF protein co-treated with IFNG protein] results in increased expression of IL1B mRNA] (PMID 23499868)
- oleanolic acid 3-acetate inhibits the reaction [[TNF protein co-treated with IFNG protein] results in increased expression of IL6 mRNA] (PMID 23499868)
- oleanolic acid 3-acetate inhibits the reaction [[TNF protein co-treated with IFNG protein] results in increased expression of TNF mRNA] (PMID 23499868)
